Autophagy, inflammation and neurodegenerative disease
Autophagy, inflammation and neurodegenerative disease. Mehrdad Alirezaei, et al. Eur J Neurosci. ;33(2):197-204. PMC3059259, F2

During MS, lymphocytes infiltrate into the brain and recognize their antigen, usually myelin-derived antigen presented by an APC (A). These activated T cells then release pro-inflammatory cytokines that act on oligodendrocytes (B), leading to the demyelination that is a hallmark of the disease. This diagram focuses mainly on other events that may be involved in MS neurodegeneration. Atg5 is an important component of the autophagy pathway, and its cleavage can switch a cell’s fate from autophagy (and survival) to apoptosis (and death) (). In our recent paper () we showed that peripheral blood CD4+ T cells of some MS patients contained an elevated level of Atg5, leading us to speculate that these potentially-pathogenic cells may have prolonged lifespans (C). B cells and plasma cells, too, have been implicated in MS (D). The pro-inflammatory mediators that are released by activated lymphocytes and / or microglia (E) can activate astrocytes (F), reducing their capacity of resorb glutamate (G). The resulting increase in extracellular glutamate triggers AMPA receptors (H) which leads to an influx of Ca2+ into the neurons (). This initiates a cascade of events including damage to mitochondria (I), an increase in ROS (J), activation of caspases and calpain, and a decrease in number of neurite autophagosomes (K). The ultimate outcome is neurodegeneration (L).

Text mining of the figure suggests these Homo sapiens genes: TNF, IL1B, IFNG
